Induced parturition leads to Increased, Reproductive Success
Key event relationship 1326, AOP-Wiki
Upstream event: Induced parturition
Downstream event: Increased, Reproductive Success

Part of:
- 5-hydroxytryptamine transporter inhibition leading to increased reproductive success and population increase (AOP 204)